Relations of Homo sapiens SNORA7A in Comparative Toxicogenomics Database, through Pathway Commons

SNORA7A is affected by alpha phellandrene [PMID 25075043]; bisphenol A [PMID 30903817]; doxorubicin [PMID 29803840].